OptFlux repository model iCce806: Cysteine and Methionine Metabolism
Organism: an organism that the file does not name
12 reactions and 17 genes.

1. Cysteinyl tRNA synthetase, EC 6.1.1.16
   ATP + L Cysteine + tRNACys HOX => AMP + L Cysteinyl tRNACys + Diphosphate  (cytosol)
   Genes: (cce_4842) or (cce_0509)

2. formylmethionine_deformylase, EC 3.5.1.31
   N Formyl L methionine + H2O => Formate + L Methionine  (cytosol)
   Genes: cce_4608

3. methionine_adenosyltransferase, EC 2.5.1.6
   ATP + H2O + L Methionine => S Adenosyl L methionine + Phosphate + Diphosphate  (cytosol)
   Genes: cce_1822

4. cytosine 5 methyltransferase, EC 2.1.1.37
   S Adenosyl L methionine + Cytosine <=> 5 Methylcytosine + S Adenosyl L homocysteine + H+  (cytosol)
   Genes: (cce_4511) or (cce_3196) or (cce_1213) or (cce_4745) or (cce_3473) or (cce_3993) or (cce_2551)

5. adenosylhomocysteinase, EC 3.3.1.1
   S Adenosyl L homocysteine + H2O => Adenosine + L Homocysteine  (cytosol)
   Genes: cce_0835

6. methionine_synthase, EC 2.1.1.13
   5 Methyltetrahydrofolate + L Homocysteine => H+ + L Methionine + 5 6 7 8 Tetrahydrofolate  (cytosol)
   Genes: cce_0077

7. Methionyl tRNA synthetase, EC 6.1.1.10
   ATP + L Methionine + tRNAMet HOX => AMP + L Methionyl tRNA Met + Diphosphate  (cytosol)
   Genes: cce_1946

8. Methionyl tRNA formyltransferase, EC 2.1.2.9
   10 Formyltetrahydrofolate + L Methionyl tRNA Met => N Formylmethionyl tRNA + 5 6 7 8 Tetrahydrofolate  (cytosol)
   Genes: cce_0949

9. 5 methyltetrahydropteroyltriglutamate homocysteine S methyltransferase, EC 2.1.1.14
   5 Methyltetrahydropteroyltri L glutamate + L Homocysteine => L Methionine + Tetrahydropteroyltri L glutamate  (cytosol)
   Genes: cce_4821

10. Acetyl CoA L homoserine O acetyltransferase, EC 2.3.1.31
   Acetyl CoA + L Homoserine <=> O Acetyl L homoserine + CoA  (cytosol)

11. O acetylhomoserine thiol lyase, EC 4.2.99.8
   O Acetyl L homoserine + Hydrogen sulfide => Acetate + L Homocysteine  (cytosol)

12. 5 methylthioadenosine phosphorylase, EC 2.4.2.28
   5 Methylthioadenosine + Phosphate => 5 Methylthio 5 deoxy D ribose 1 phosphate + Adenine  (cytosol)
   Genes: cce_1181